Pathway: UMP biosynthesis via salvage pathway
Organism: Limosilactobacillus reuteri subsp. reuteri (strain JCM 1112) (Lactobacillus reuteri)

Class: Pyrimidine metabolism

Sub-pathway: UMP from uracil
Step 1 of 1: Uracil phosphoribosyltransferase, gene upp (LAR_0446), UniProt B2G680, EC 2.4.2.9
  UMP + diphosphate = 5-phospho-alpha-D-ribose 1-diphosphate + uracil [RHEA:13017]
  Cofactors: Mg(2+)
  Regulation: Allosterically activated by GTP.
  Evidence for the pathway: by sequence model

Sub-pathway: UMP from uridine
Step 1 of 1: Uridine kinase, gene udk (LAR_1148), UniProt B2G882, EC 2.7.1.48
  uridine + ATP = UMP + ADP + H(+) [RHEA:16825]
  cytidine + ATP = CMP + ADP + H(+) [RHEA:24674]
  Location: Cytoplasm
  Evidence for the pathway: by sequence model
